One subsystem of iLJ478, a genome-scale metabolic model of Thermotoga maritima MSB8: 2 reactions and 2 genes.

1. Maltodextrin glucosidase (maltotetraose)
   H2O + Maltotetraose -> D-Glucose + Maltotriose  (cytosol)
   Genes: TM1835

2. Maltodextrin glucosidase (maltotriose), EC 3.2.1.20
   H2O + Maltotriose -> D-Glucose + Maltose  (cytosol)
   Genes: TM1835 or TM_1438

Subsystem: Maltose Metabolism